MNXR204374: reaction in the MetaNetX namespace

Reaction: (S)-carnitine (MNXM1105736) + (2E)-octenoyl-CoA (MNXM1106007) = CoA (MNXM727276) + (4S)-4-[(2E)-2-Octenoyloxy]-4-(trimethylammonio)butanoate (MNXM744663)
Mass and charge balanced.

The same reaction in each source database:
- VMH C81CPT1: L-Carnitine + octenoylcoa => Coenzyme A + octenoyl carnitine
